A drug

Efficacy
Blood volume supporter

This drug is Albumin human (USP).
KEGG drug D02792
Also called: Albuminex (TN)

Classification
Anatomical Therapeutic Chemical (ATC) classification > B BLOOD AND BLOOD FORMING ORGANS > B05 BLOOD SUBSTITUTES AND PERFUSION SOLUTIONS > B05A BLOOD AND RELATED PRODUCTS > B05AA Blood substitutes and plasma protein fractions > B05AA01 Albumin

Comment
See Albumin
ATC code: B05AA01
Chemical structure group: DG00179
Product (DG00179): D02792<US> D05424<JP>

Cross-references
PubChem: 17396950
